Pathway figure: Differential protein expression profile in the hypothalamic GT1-7 cell line after exposure to anabolic androgenic steroids
Paper: Differential protein expression profile in the hypothalamic GT1-7 cell line after exposure to anabolic androgenic steroids. Freddyson J. Martínez-Rivera, et al. PLoS One. 2017;12(7):e0180409. PMC5515402, F3
Automatic matches of the figure's words to Homo sapiens gene names (unchecked): HSPA14, OSTM1, GAPDH, TSSK1B, HSP90AB1, FLNA, INSRR, KLHL38, ASGR2, TESK2

Caption: Ingenuity Pathway Analysis (IPA) identified a major protein network associated with drug metabolism, glutathione depletion, protein synthesis, immunological disease and endocrine function. Red and green symbols indicate overexpressed and underexpressed proteins, respectively. GSTM2 is represented as GSTM5 in the IPA knowledge base. Direct interactions are represented as solid lines, whereas indirect interactions appear as dotted lines.
